Type: small molecule
Organism: Homo sapiens

Curated causal relations that act on it:
1. ALDH9A1 (4-trimethylaminobutyraldehyde dehydrogenase) up-regulates the quantity of [this small molecule] by chemical modification.
  Evidence (PMID 11802770; Homo sapiens): Aldolytic cleavage of HTML yields 4-trimethylaminobutyraldehyde (TMABA) and glycine, a reaction catalysed by HTML aldolase (HTMLA; EC 4.1.2.'X'). Dehydrogenation of TMABA by TMABA dehydrogenase (TMABA-DH; EC 1.2.1.47) results in the formation of 4-Ntrimethylaminobutyrate (butyrobetaine).
2. 4-trimethylammoniobutanal (small molecule) up-regulates the quantity of [this small molecule] as its precursor.
  Evidence (PMID 11802770; Homo sapiens): Aldolytic cleavage of HTML yields 4-trimethylaminobutyraldehyde (TMABA) and glycine, a reaction catalysed by HTML aldolase (HTMLA; EC 4.1.2.'X'). Dehydrogenation of TMABA by TMABA dehydrogenase (TMABA-DH; EC 1.2.1.47) results in the formation of 4-Ntrimethylaminobutyrate (butyrobetaine).
3. BBOX1 (Gamma-butyrobetaine dioxygenase) down-regulates the quantity of [this small molecule] by chemical modification.
  Evidence (PMID 11802770; Homo sapiens): In the last step, butyrobetaine is hydroxylated on the 3-position by γ-butyrobetaine dioxygenase (BBD; EC 1.14.11.1) to yield carnitine.

Regulated entity: 4-(trimethylammonio)butanoate
Identifier: CHEBI:16244